Type: chemical
Organism: Homo sapiens

Targets:
[this chemical] down-regulates AURKA by chemical inhibition. Other
[this chemical] down-regulates AURKB by chemical inhibition. Other

Regulator: CYC-116
Identifier: CID:6420138